Reaction: a uracil1498 in 16S rRNA = a 16S rRNA pseudouridine516
Mass and charge balanced.
Compounds:
- a uracil1498 in 16S rRNA (MNXM14046; metacycM:16S-rRNA-uracil1498), C9H10N2O12P2*2, charge -2, SMILES [*]OP(=O)([O-])OC[C@H]1O[C@@H](N2C=CC(=O)NC2=O)[C@H](O)[C@@H]1OP(=O)([O-])O[*]
- a 16S rRNA pseudouridine516 (MNXM9715; metacycM:16S-rRNA-pseudouridine516), C9H10N2O12P2*2, charge -2, SMILES [*]OP(=O)([O-])OC[C@H]1O[C@@H](C2=CNC(=O)NC2=O)[C@H](O)[C@@H]1OP(=O)([O-])O[*]

The same reaction in each source database:
- ModelSEED: 16S-rRNA-uracil1498 = 16S-rRNA-pseudouridine516

Names: rRNA pseudouridine synthase
EC numbers: 5.4.99.-
Source identifiers: ModelSEED rxn41377
MetaNetX MNXR184016
